A drug

Properties
  Source: Chaenomeles sinensis, Chaenomeles speciosa
  Component: Malate

Efficacy
  Analeptic, Antispasmodic, Antitussive, Diuretic

This drug is Chaenomeles fruit (Non-JPS).
KEGG drug D09192
Also called: Chaenomelis fructus; Chaenomeles speciosa fruit

Classification
  Therapeutic category of drugs in Japan > 5  Crude drugs and Chinese medicine formulations > 51  Crude drugs > 510  Crude drugs > 5100  Crude drugs
  Classification of Japanese OTC drugs > Herbal preparations (not belonging to other categories) > 80 Herbal preparations (not belonging to other categories)
  Risk category of Japanese OTC drugs > Third-class OTC drugs > Crude drugs > Chaenomeles fruit
  Traditional Chinese Medicine in Japan > Crude drugs > Drugs for dampness > Antirheumatic drugs
  Crude drugs > Dicot plants: rosids > Rosaceae (rose family)
  Drugs listed in the Japanese Pharmacopoeia > Crude drugs (non-JPS)

Comment
  Rosaceae (rose family) Chaenomeles sinensis accessory fruit; Standards for non-pharmacopoeial crude drugs
  Therapeutic category: 5100
  Product: D09192<JP>

Cross-references
  PubChem: 96025872
